Wnt signaling is regulated by the cytoplasmic Beta-catenin destruction complex, which consists of the core proteins AXIN, adenomatous polyposis coli, casein kinase 1, and glycogen synthase kinase 3
Tea polyphenols and their chemopreventive and therapeutic effects on colorectal cancer. Shi-Tong Wang, et al. World J Gastroenterol. 2020 Feb 14;26(6):562-597. PMC7029350, F6

Wnt signaling is regulated by the cytoplasmic β-catenin destruction complex, which consists of the core proteins AXIN, adenomatous polyposis coli, casein kinase 1, and glycogen synthase kinase 3[]. Wnt ligands bind to the frizzled and low-density-lipoprotein-related protein 5/6 coreceptor complex and cause the accumulation and nuclear translocation of β-catenin. In the nucleus, β-catenin engages the T cell factor (TCF)/lymphoid enhancer-binding factor transcription factors to activate the Wnt transcriptional program[]. In the Wnt/β-catenin pathway, Tea polyphenols (TPs) can inhibit β-catenin/TCF-4 activity and reduce β-catenin protein expression and further reduce the expression of two downstream signaling targets, namely, cyclin D1 and c-Jun. Black TPs can also suppress the accumulation of β-catenin by suppressing the phosphorylation of GSK3β by decreasing the activation of PI3Knase and Akt. Furthermore, TPs also promote the degradation of β-catenin by inhibiting β-catenin response transcription. APC: Adenomatous polyposis coli; CK1: Casein kinase 1; GSK3: Glycogen synthase kinase 3; TCF: T cell factor; TP: Tea polyphenol; LEF: Lymphoid enhancer-binding factor; LRP5/6: Low-density lipoprotein-related protein 5/6; CRT: β-catenin response transcription.

Possible Homo sapiens genes, matched automatically to the figure's text: CTNNB1, APC, CCND1, LRP6, LRP5
